Pathway: lipoteichoic acid biosynthesis
Organism: Lactococcus lactis subsp. lactis (strain IL1403) (Streptococcus lactis)

Class: Cell wall biogenesis

Member: D-alanine--D-alanyl carrier protein ligase, gene dltA (LL1261), UniProt Q9CG49, EC 6.2.1.54
  holo-[D-alanyl-carrier protein] + D-alanine + ATP = D-alanyl-[D-alanyl-carrier protein] + AMP + diphosphate [RHEA:55132]
  Location: Cytoplasm
  Evidence for the pathway: by sequence model
Member: D-alanyl carrier protein, gene dltC (LL1259), UniProt Q9CG51
  Location: Cytoplasm
  Function: Carrier protein involved in the D-alanylation of lipoteichoic acid (LTA). The loading of thioester-linked D-alanine onto DltC is catalyzed by D-alanine--D-alanyl carrier protein ligase DltA. The DltC-carried D-alanyl group is further transferred to cell membrane phosphatidylglycerol (PG) by forming an ester bond, probably catalyzed by DltD. D-alanylation of LTA plays an important role in modulating the properties of the cell wall in Gram-positive bacteria, influencing the net charge of the cell wall.
  Evidence for the pathway: by sequence model
